Glycan: Glycogen
KEGG glycan G11603
Also called: (Glc)3 (*)3

Properties
- Composition: (Glc)3 (*)3

Classification
- Compounds with biological roles > Carbohydrates > Polysaccharides > Homopolysaccharides

Comment
- degree of polymerization: 6,000 ~ 60,000
